A KEGG ortholog group

## Reactions catalysed
* 2'-Deoxy-5-hydroxymethylcytidine-5'-triphosphate <=> 5-Hydroxymethylcytosine in DNA (R11029)

## Pathways
* Viral replication (map03240)

## Functional classification
* KEGG Orthology (KO) > Brite Hierarchies > Viral protein families > Viral proteins
* Enzymes > 2. Transferases > 2.7  Transferring phosphorus-containing groups > 2.7.7  Nucleotidyltransferases > 2.7.7.7  DNA-directed DNA polymerase
* Viral proteins > dsDNA viruses (phages) > Escherichia phage
* DNA polymerases [br01612.html] > DNA polymerases in prokaryotes, eukaryotes and viruses

The ortholog described above: Straboviridae DNA polymerase
KEGG ortholog K18942
Symbol: gp43
EC: 2.7.7.7

## Cross-references
* GO: 0003887

## References
* Tanguy Le Gac N et al. Inactivation of the 3'-5' exonuclease of the replicative T4 DNA polymerase allows translesion DNA synthesis at an abasic site. J Mol Biol 336:1023-34 (2004) doi:10.1016/j.jmb.2004.01.005
